A KEGG ortholog group

[Diseases]
* Autosomal recessive intellectual developmental disorder (H00768)

[Functional classification]
* KEGG Orthology (KO) > Brite Hierarchies > Protein families: genetic information processing > Transfer RNA biogenesis
* Transfer RNA biogenesis > Eukaryotic type > tRNA modification factors > Methyltransferases

This ortholog is methyltransferase NSUN6.
KEGG ortholog K21971
Symbol: NSUN6
EC: 2.1.1.-

[Genes in model organisms]
* Homo sapiens (human): NSUN6
* Mus musculus (house mouse): Nsun6
* Drosophila melanogaster (fruit fly): CG11109
* Arabidopsis thaliana (thale cress): AT1G06560
* Rattus norvegicus (rat): Nsun6
* Danio rerio (zebrafish): nsun6
* Oryza sativa japonica (Japanese rice): 4345386

[Cross-references]
* GO: 0016428

[References]
* Haag S et al. NSUN6 is a human RNA methyltransferase that catalyzes formation of m5C72 in specific tRNAs. RNA 21:1532-43 (2015) doi:10.1261/rna.051524.115
